# The Tris-Urea Anion Transporter (TUAT) Family (TC 2.B.27)

Transporter Classification Database family. Class 2: Electrochemical Potential-driven Transporters; subclass 2.B: Nonribosomally synthesized porters.

A symmetric urea-based heteroditopic tripodal receptor capable of recognizing both anions and ion pairs was designed, synthesized, and characterized (A. Basu and D Gopal, J Org Chem., 2014, 79, 2647). The protonated receptor forms a sulfate complex which encapsulates a single DMF in the tripodal cavity of the receptor. However, the SO42– anion is located outside the tripodal cavity and is stabilized by N–H···O hydrogen bonds from the urea functions of four receptor cations. With TBA-HSO4 the receptor forms a contact ion pair complex, where both the TBA+ and SO42– groups are pseudoencapsulated in the tripodal cavity of the protonated receptor. The receptor forms a charge-separated polymeric ion pair complex with K+ and HPO42– via formation of a dimeric capsular assembly of the receptor, in which three K+ encapsulated dimeric capsular assemblies interdigitate to form a precise cavity that further encapsulates HPO42–. The receptor also forms an anion complex with CO32– via formation of dimeric capsular self-assembly of the receptor. Solution-state binding studies of the receptor with oxyanions have also been carried out by 1H NMR titration experiments, which show the oxyanion binding trend HCO3 > H2PO4 > HSO4, whereas no binding with NO3 and ClO4 anions was observed. Subsequently, nine tris-urea receptors were synthesised and shown to coordinate to a range of anionic guests both by 1H-NMR titration techniques and single crystal X-ray structural analyses. The compounds mediate exchange of chloride and nitrate and also chloride and bicarbonate across POPC or POPC : cholesterol 7 : 3 vesicle bilayer membranes at low transporter loadings. A dependency of anion transport on the nature of the cation provided evidence to suggest that a M+/Cl- cotransport process may also contribute to the release of chloride from the vesicles (Olivari et al. 2016).